One subsystem of Recon 2, a genome-scale metabolic model of Homo sapiens, version 2.04: 16 reactions and 13 genes.

1. D-Glucuronolactone:NAD+ oxidoreductase, mitochondrial, EC 1.5.1.12
   2 H2O + NAD+ + D-glucurono-6,3-lactone → 3 H+ + NADH + D-glucarate(2-)  (mitochondrion)
   Genes: (ALDH4A1) or (ALDH2) or (ALDH4A1) or (ALDH1B1)
   Evidence: PMID 3779687

2. gluconolactonase, endoplasmic reticulum, EC 3.1.1.17
   H+ + L-gulonate ⇌ H2O + L-gulono-1,4-lactone  (endoplasmic reticulum)
   Evidence: PMID 9296457

3. glucuronolactone reductase, EC 1.1.1.20
   NADP+ + L-gulono-1,4-lactone ⇌ H+ + NADPH + D-glucurono-6,3-lactone  (cytosol)

4. D-Glucuronolactone:NAD+ oxidoreductase, EC 1.2.1.5
   2 H2O + NAD+ + D-glucurono-6,3-lactone → 3 H+ + NADH + D-glucarate(2-)  (cytosol)
   Genes: (ALDH9A1) or (ALDH1A3) or (ALDH3A2) or (ALDH1A2) or (ALDH3A1) or (ALDH1A2) or (ALDH1A1) or (ALDH3B1) or (ALDH1A2) or (ALDH3B2)
   Evidence: PMID 3779687

5. uronolactonase, endoplasmic reticulum, EC 3.1.1.19
   H+ + D-glucuronate ⇌ H2O + D-glucurono-6,3-lactone  (endoplasmic reticulum)
   Evidence: PMID 13587494

6. ascorbic acid oxidase
   3 H+ + L-ascorbate + 2 superoxide → 2 Hydrogen peroxide + dehydroascorbide(1-)  (cytosol)

7. L-Dehydroascorbate lactonohydrolase, EC 3.1.1.17
   H2O + dehydroascorbide(1-) → H+ + (4R,5S)-4,5,6-trihydroxy-2,3-dioxohexanoate  (cytosol)
   Evidence: PMID 9296457

8. 2,3-dioxo-L-gulonate decarboxylase (L-lyxonate-forming), EC 4.1.1.-
   H2O + (4R,5S)-4,5,6-trihydroxy-2,3-dioxohexanoate → CO2 + L-lyxonate  (cytosol)
   Evidence: PMID 9296457
   Note: EC-4.1.1.- NCD

9. 2,3-dioxo-L-gulonate decarboxylase (L-xylonate-forming), EC 4.1.1.-
   H2O + (4R,5S)-4,5,6-trihydroxy-2,3-dioxohexanoate → CO2 + L-xylonate  (cytosol)
   Evidence: PMID 9296457
   Note: EC-4.1.1.- NCD

10. 2,3-dioxo-L-gulonate:hydrogen peroxide oxireductase
   Hydrogen peroxide + (4R,5S)-4,5,6-trihydroxy-2,3-dioxohexanoate → 2 H+ + oxalate(2-) + L-threonate  (cytosol)
   Evidence: PMID 10727845, 9296457

11. 2,3-dioxo-L-gulonate:hydrogen peroxide oxireductase
   H2O + (4R,5S)-4,5,6-trihydroxy-2,3-dioxohexanoate → H+ + oxalate(2-) + L-erythrulose  (cytosol)
   Evidence: PMID 10727845

12. dehydroascorbate reductase, EC 1.6.5.4
   NADPH + dehydroascorbide(1-) → NADP+ + L-ascorbate  (cytosol)
   Genes: (GLRX) or (GLRX2) or (GLRX2)
   Evidence: PMID 11297543

13. RE2897
   L-ascorbate + alpha-tocotrienoxyl radical ⇌ alpha-tocotrienol + monodehydroascorbate(1-)  (cytosol)
   Evidence: PMID 11160563

14. RE2898
   monodehydroascorbate(1-) → H2O + dehydroascorbide(1-)  (cytosol)
   Evidence: PMID 11160563 Closed in the default model.

15. Glutathione dehydrogenase (dehydroascorbate reductase), EC 1.8.5.1
   dehydroascorbide(1-) + 2 Reduced glutathione → H+ + L-ascorbate + Oxidized glutathione  (cytosol)
   Evidence: PMID 15970797, 16399380
   Note: NCD. activity catalyzed by GSTO2-2

16. RE2899
   dehydroascorbide(1-) + dihydrolipoate ⇌ L-ascorbate + Lipoate  (cytosol)
   Evidence: PMID 11160563

Subsystem: Vitamin C metabolism